methanol oxidation to formaldehyde II

Source: MetaCyc pathway diagram

Processes:
1. MeOH + NAD+ => formaldehyde + H+ + NADH
   catalysed by: AdhA; Mdh

Identifier: PWY-6510
